Glycerophospholipid metabolism in Thermococcus sibiricus (strain DSM 12597 / MM 739)

Class: Membrane lipid metabolism

Member: Geranylgeranylglyceryl phosphate synthase, gene TSIB_0683, UniProt C6A2A3, EC 2.5.1.41
  sn-glycerol 1-phosphate + (2E,6E,10E)-geranylgeranyl diphosphate = sn-3-O-(geranylgeranyl)glycerol 1-phosphate + diphosphate [RHEA:23404]
  Cofactors: Mg(2+)
  Location: Cytoplasm
  Function: Prenyltransferase that catalyzes the transfer of the geranylgeranyl moiety of geranylgeranyl diphosphate (GGPP) to the C3 hydroxyl of sn-glycerol-1-phosphate (G1P). This reaction is the first ether-bond-formation step in the biosynthesis of archaeal membrane lipids.
  Evidence for the pathway: by sequence model
Member: Digeranylgeranylglyceryl phosphate synthase, gene TSIB_0711, UniProt C6A2C9, EC 2.5.1.42
  sn-3-O-(geranylgeranyl)glycerol 1-phosphate + (2E,6E,10E)-geranylgeranyl diphosphate = 2,3-bis-O-(geranylgeranyl)-sn-glycerol 1-phosphate + diphosphate [RHEA:18109]
  Cofactors: Mg(2+)
  Location: Cell membrane; Multi-pass membrane protein
  Evidence for the pathway: by sequence model
Member: Glycerol-1-phosphate dehydrogenase [NAD(P)+], gene egsA (TSIB_0726), UniProt C6A2E4, EC 1.1.1.261
  sn-glycerol 1-phosphate + NAD(+) = dihydroxyacetone phosphate + NADH + H(+) [RHEA:21412]
  sn-glycerol 1-phosphate + NADP(+) = dihydroxyacetone phosphate + NADPH + H(+) [RHEA:21416]
  Cofactors: Zn(2+)
  Location: Cytoplasm
  Evidence for the pathway: by sequence model
